A KEGG ortholog group

Reactions catalysed
* NADPH + 2 N(omega)-Hydroxyarginine + 2 Oxygen + H+ <=> NADP+ + 2 Nitric oxide + 2 L-Citrulline + 2 H2O (R00111)
* 2 L-Arginine + 4 Oxygen + 3 NADPH + 3 H+ <=> 2 Nitric oxide + 2 L-Citrulline + 3 NADP+ + 4 H2O (R00557)
* L-Arginine + Oxygen + NADPH + H+ <=> N(omega)-Hydroxyarginine + NADP+ + H2O (R00558)

Pathways
* Plant-pathogen interaction (map04626)

Functional classification
* KEGG Orthology (KO) > Brite Hierarchies > Protein families: genetic information processing > Ribosome biogenesis
* KEGG Orthology (KO) > Brite Hierarchies > Protein families: genetic information processing > Mitochondrial biogenesis
* Enzymes > 1. Oxidoreductases > 1.14  Acting on paired donors, with incorporation or reduction of molecular oxygen > 1.14.13  With NADH or NADPH as one donor, and incorporation of one atom of oxygen into the other donor > 1.14.13.39  nitric-oxide synthase (NADPH)
* Ribosome biogenesis > Eukaryotic type > Other ribosome biogenesis factors
* Mitochondrial biogenesis > Mitochondrial DNA transcription, translation, and replication factors > Mitochondrial transcription and translation factors > Other mitochondrial DNA transcription and translation factors

The ortholog described above: nitric oxide-associated protein 1, plant
KEGG ortholog K13427
Symbol: NOA1

Genes in model organisms
* Arabidopsis thaliana (thale cress): NOA1
* Oryza sativa japonica (Japanese rice): NOS1

Cross-references
* GO: 0004517

References
* Li JH et al. A signaling pathway linking nitric oxide production to heterotrimeric G protein and hydrogen peroxide regulates extracellular calmodulin induction of stomatal closure in Arabidopsis. Plant Physiol 150:114-24 (2009) doi:10.1104/pp.109.137067
